Protease inhibitor I39 (alpha-2-macroglobulin)
Organism: Homo sapiens
Source: UniProt family, family

Members (6):
A2M, A2ML1, CD109, CPAMD8, OVOS1, PZP